Pathway figure: Huanglian Jiedu Decoction Exerts Antipyretic Effect by Inhibiting MAPK Signaling Pathway
Paper: Huanglian Jiedu Decoction Exerts Antipyretic Effect by Inhibiting MAPK Signaling Pathway. Xing Li, et al. Evid Based Complement Alternat Med. 2021;2021:2209574. PMC8741374, F4
Text mining of the figure suggests these Homo sapiens genes: CYP2D6, CYP3A4, MMP3, MMP1, PTGER3, PLAT, PTGS1, SELE, MPO, THBD, EGFR, BAX, PON1, CRP, MAPK14, CXCL10, TP53, BCL2, RELA, CD40LG, FOS, CCL2, EGF, MYC, NOS2, RB1, IL15

Caption: The network and analysis. (a) Distribution of HLJDD targets and the disease targets. (b) The PPI network. The higher the degree value is, the darker and larger the nodes in the graph will be.
